Ortholog: L-2-amino-4-chloropent-4-enoate dechlorinase/desaturase
KEGG ortholog K23671
Symbol: besB
EC: 4.5.1.-

Reactions catalysed
* 2-Amino-4-chloro-4-pentenoic acid <=> L-Propargylglycine + Cl- + H+ (R12409)

Pathways
* Biosynthesis of various other secondary metabolites (map00997)
* Metabolic pathways (map01100)
* Biosynthesis of secondary metabolites (map01110)

Modules
* Ethynylserine biosynthesis, lysine => ethynylserine (M00906)

Cross-references
* COG: COG0626

References
* Marchand JA et al. Discovery of a pathway for terminal-alkyne amino acid biosynthesis. Nature 567:420-424 (2019) PMID:30867596
